MIBiG BGC0000969: chondramide A

Organism: Chondromyces crocatus (NCBI taxon 52)
Biosynthetic class: NRPS, Type I (thioesterases cmdD; release by macrolactonization); PKS, Type I
Locus: AM179409.1. Evidence linking the locus to the compound: Knock-out studies
Annotation: completeness complete, quality questionable.

Compounds
- chondramide A: C36H46N4O7, 646.3366 Da; SMILES CO[C@H]1C(NC(=O)[C@@H](CC2=CNC3=CC=CC=C23)N(C)C(=O)[C@H](C)NC(=O)[C@@H](C)CC(C)=C[C@H](C)[C@@H](C)OC1=O)C1=CC=C(O)C=C1; bioactivity: cytotoxic; database ids npatlas:NPA07953

Assembly line
Module 0 on cmdA (PKS modular): ketosynthase - acyltransferase - ACP
Module 1 on cmdA (PKS modular starter): acyltransferase - ketoreductase (stereochemistry B) - ACP
Module 2 on cmdA (PKS modular): ketosynthase - acyltransferase - ketoreductase (stereochemistry B) - dehydratase - ACP
Module 3 on cmdB (PKS modular): ketosynthase - acyltransferase - ketoreductase (stereochemistry B) - dehydratase - enoylreductase - ACP
Module 4 on cmdC (NRPS type1): condensation (LCL) - adenylation selecting alanine [Structure-based inference]
Module 5 on cmdD (NRPS type1): condensation (LCL) - adenylation selecting tryptophan [Structure-based inference; Knock-out studies] - epimerase - methyltransferase
Module 6 on cmdD (NRPS type1): condensation (DCL) - adenylation selecting R-beta-tyrosine, tyrosine, phenylalanine [ATP-PPi exchange assay [doi:10.1016/j.chembiol.2006.06.002]]

Genes, in cluster order
- CAJ46687.1: hypothetical protein
- CAJ46688.1: putative phosphoenol pyruvate synthase
- cmdA (CAJ46689.1): polyketide synthase. role: scaffold biosynthesis; domain order ACP - PKS_KS(Hybrid-KS) - PKS_AT - PKS_AT - PKS_DH2 - PKS_KR - PKS_PP - PKS_KS(Hybrid-KS) - PKS_AT - PKS_DH - PKS_KR - ACP
- cmdB (CAJ46690.1): polyketide synthase. role: scaffold biosynthesis; domain order PKS_KS(Hybrid-KS) - PKS_AT - PKS_DH - PKS_ER - PKS_KR - PKS_PP
- cmdC (CAJ46691.1): non-ribosomal peptide synthase. role: scaffold biosynthesis (shown by knock-out); domain order Condensation_LCL - AMP-binding - PCP
- cmdD (CAJ46692.1): non-ribosomal peptide synthase. role: scaffold biosynthesis; domain order Condensation_LCL - AMP-binding - nMT - PCP - Epimerization - TIGR01720 - Condensation_DCL - AMP-binding - PCP - Thioesterase
- cmdE (CAJ46693.1): tryptophan halogenase. role: tailoring (shown by knock-out); domains Trp_halogenase
- cmdF (CAJ46694.1): tyrosine aminomutase. role: precursor biosynthesis (shown by knock-out)
- CAJ46695.1: putative phosphoenol pyruvate synthase. predicted role: biosynthetic, additional; domains PPDK_N
- CAJ46696.1: putative nucleotidase-2',3'-cyclic phosphodiesterase. predicted role: biosynthetic, additional
- CAJ46697.1: hypothetical protein
- CAJ46698.1: putative cephalosporin hydroxylase
- CAJ46699.1: putative heavy metal translocating P-type ATPase. predicted role: other

References: PMID 16793524, doi:10.1016/j.chembiol.2006.06.002